Curated chemical-gene interactions, Comparative Toxicogenomics Database
Organism: Homo sapiens

Interactions in context:
- the compound inhibits the reaction [TNF protein results in increased phosphorylation of and results in increased activity of AKT1 protein] (PMID 18602074)
- the compound inhibits the reaction [TNF protein results in increased localization of RELA protein] (PMID 18602074)
- the compound inhibits the reaction [TNF protein results in increased expression of VCAM1 protein] (PMID 18602074)
- the compound inhibits the reaction [TNF protein results in increased oxidation of diacetyldichlorofluorescein] (PMID 18602074)

Compound: bisacurone (MeSH C531975)
